One subsystem of OptFlux repository model iMA871, a genome-scale metabolic model of an organism that the file does not name: 1 reaction and 8 genes.

1. 3-hydroxybenzoate 4-hydroxylase, EC 1.14.13.23
   Oxygen_O2 + 3-hydroxybenzoate; m-hydroxybenzoate + NADPH_C21H30N7O17P3 ⇌ H2O_H2O + NADP(+)_C21H28N7O17P3 + Protocatechuate  (cytoplasm)
   Genes: ((((((g37516 or g172555) or g171519) or g51444) or g175996) or g43449) or g212597) or g42416

Subsystem: 3-hydroxybenzoate degradation